Organism: Homo sapiens
Source: HGNC, mainclass

Members (6):
1. ORC1, ORC2, ORC3, ORC4, ORC5, ORC6

Category: Origin recognition complex